Curated chemical-gene interactions, Comparative Toxicogenomics Database
Organism: Drosophila melanogaster

The compound results in increased activity of protein:
- Top2 (PMID 9062121)

Interactions in context:
- CP 80080 inhibits the reaction [the compound results in increased activity of TOP2 protein] (PMID 9062121)

Compound: CP 115953 (MeSH C070116)
